Relations of Homo sapiens TOR1A in Comparative Toxicogenomics Database, through Pathway Commons
Gene-to-gene relations here were derived automatically, often by joining two papers through a shared chemical. They need not mean that one gene acts on the other.

TOR1A is affected by (S)-colchicine [PMID 24211769]; 2,2',4,4',5,5'-hexachlorobiphenyl [PMID 20638727]; 2,2',4,4'-Tetrabromodiphenyl ether [PMID 37385330]; CGP 52608 [PMID 28238834]; Lactic Acid [PMID 30851411]; N(alpha)-methyl-L-tryptophan [PMID 31054353]; Resveratrol [PMID 23557933]; Selenium [PMID 19244175]; Vitamin E [PMID 19244175]; adenine [PMID 24211769]; all-trans-retinoic acid [PMID 33167477]; atrazine [PMID 22378314]; benzo[a]pyrene [PMID 19770486, 26238291]; bisphenol A [PMID 31675489, 33376534]; butan-1-ol [PMID 29432896]; cisplatin [PMID 24211769, 27392435]; copper(II) sulfate [PMID 19549813]; dinophysistoxin 1 [PMID 28939011]; doxorubicin [PMID 29803840]; ethyl methanesulfonate [PMID 23649840, 24211769]; etoposide [PMID 24211769]; glycidyl methacrylate [PMID 36641056]; hydroxyurea [PMID 24211769]; ivermectin [PMID 32959892]; methyl methanesulfonate [PMID 23649840, 24211769].
TOR1A is affected by mitomycin C [PMID 24211769]; nickel atom [PMID 23195993, 24768652, 25583101]; okadaic acid [PMID 28939011]; sunitinib [PMID 31533062]; temozolomide [PMID 31758290]; valproic acid [PMID 17292431, 25979313, 28001369, 29154799].
TOR1A is in a complex with RORA.